Regulated entity: TBC1D1
Type: protein
Organism: Homo sapiens
Identifier: Q86TI0
Protein name: TBC1 domain family member 1

Curated causal relations that act on it:
1. AMPK (complex: PRKAB2, PRKAG1, PRKAA2, PRKAA1, PRKAG3, PRKAG2, PRKAB1) down-regulates TBC1D1 by phosphorylation at Ser237 (RPMRKSFsQPGLRSL).
  Evidence (PMID 17995453; Homo sapiens): In rat l6 myotubes, endogenous tbc1d1 is strongly phosphorylated on ser237 and binds to 14-3-3s in response to the ampk activators aicar
2. PRKAA1 (5'-AMP-activated protein kinase catalytic subunit alpha-1) down-regulates TBC1D1 by phosphorylation at Ser237 (RPMRKSFsQPGLRSL); acting in AMPK.
  Evidence (PMID 17995453; Homo sapiens, myotube): In rat l6 myotubes, endogenous tbc1d1 is strongly phosphorylated on ser237 and binds to 14-3-3s in response to the ampk activators aicar